Relations of Homo sapiens ZNF530 in Comparative Toxicogenomics Database, through Pathway Commons

ZNF530 is affected by 17beta-estradiol [PMID 20823114]; N(alpha)-methyl-L-tryptophan [PMID 31054353]; aflatoxin B1 [PMID 22100608]; aristolochic acid A [PMID 33212167]; benzo[a]pyrene [PMID 30157460, 32234424]; bucladesine [PMID 20823114]; calcitriol [PMID 21592394]; cisplatin [PMID 27594783]; leflunomide [PMID 28988120]; medroxyprogesterone acetate [PMID 20823114]; methyl methanesulfonate [PMID 23649840]; niclosamide [PMID 36318118]; perfluorooctanoic acid [PMID 36326898]; testosterone [PMID 21592394].